BioModels MODEL1112100000: Jönsson2005_WUSCHELexpression_ShootApicalMeristem (part 25 of 29)

Publication: PMID 15961462

This is a Systems Biology Markup Language (SBML) file, generated by MathSBML 2.5.13 (4 May 2006) 13-May-2006 20:05:11.205513. SBML is a form of XML, and most XML files will not display properly in an internet browser. To view the contents of an XML file use the "Page Source" or equivalent button on you browser.

3469. Diffusion of B from Cell 11 to Cell 24: Brusselator Variable B in Cell 11 [Cell 11] => Brusselator Variable B in Cell 24 [Cell 24]
   rate = (B_11 + (-1) * B_24) * Db
3470. Diffusion of B from Cell 11 to Cell 25: Brusselator Variable B in Cell 11 [Cell 11] => Brusselator Variable B in Cell 25 [Cell 25]
   rate = (B_11 + (-1) * B_25) * Db
3471. Diffusion of B from Cell 11 to Cell 26: Brusselator Variable B in Cell 11 [Cell 11] => Brusselator Variable B in Cell 26 [Cell 26]
   rate = (B_11 + (-1) * B_26) * Db
3472. Diffusion of B from Cell 12 to Cell 16: Brusselator Variable B in Cell 12 [Cell 12] => Brusselator Variable B in Cell 16 [Cell 16]
   rate = (B_12 + (-1) * B_16) * Db
3473. Diffusion of B from Cell 12 to Cell 22: Brusselator Variable B in Cell 12 [Cell 12] => Brusselator Variable B in Cell 22 [Cell 22]
   rate = (B_12 + (-1) * B_22) * Db
3474. Diffusion of B from Cell 12 to Cell 30: Brusselator Variable B in Cell 12 [Cell 12] => Brusselator Variable B in Cell 30 [Cell 30]
   rate = (B_12 + (-1) * B_30) * Db
3475. Diffusion of B from Cell 13 to Cell 17: Brusselator Variable B in Cell 13 [Cell 13] => Brusselator Variable B in Cell 17 [Cell 17]
   rate = (B_13 + (-1) * B_17) * Db
3476. Diffusion of B from Cell 13 to Cell 26: Brusselator Variable B in Cell 13 [Cell 13] => Brusselator Variable B in Cell 26 [Cell 26]
   rate = (B_13 + (-1) * B_26) * Db
3477. Diffusion of B from Cell 13 to Cell 39: Brusselator Variable B in Cell 13 [Cell 13] => Brusselator Variable B in Cell 39 [Cell 39]
   rate = (B_13 + (-1) * B_39) * Db
3478. Diffusion of B from Cell 14 to Cell 17: Brusselator Variable B in Cell 14 [Cell 14] => Brusselator Variable B in Cell 17 [Cell 17]
   rate = (B_14 + (-1) * B_17) * Db
3479. Diffusion of B from Cell 14 to Cell 23: Brusselator Variable B in Cell 14 [Cell 14] => Brusselator Variable B in Cell 23 [Cell 23]
   rate = (B_14 + (-1) * B_23) * Db
3480. Diffusion of B from Cell 14 to Cell 27: Brusselator Variable B in Cell 14 [Cell 14] => Brusselator Variable B in Cell 27 [Cell 27]
   rate = (B_14 + (-1) * B_27) * Db
3481. Diffusion of B from Cell 14 to Cell 33: Brusselator Variable B in Cell 14 [Cell 14] => Brusselator Variable B in Cell 33 [Cell 33]
   rate = (B_14 + (-1) * B_33) * Db
3482. Diffusion of B from Cell 15 to Cell 20: Brusselator Variable B in Cell 15 [Cell 15] => Brusselator Variable B in Cell 20 [Cell 20]
   rate = (B_15 + (-1) * B_20) * Db
3483. Diffusion of B from Cell 15 to Cell 21: Brusselator Variable B in Cell 15 [Cell 15] => Brusselator Variable B in Cell 21 [Cell 21]
   rate = (B_15 + (-1) * B_21) * Db
3484. Diffusion of B from Cell 15 to Cell 29: Brusselator Variable B in Cell 15 [Cell 15] => Brusselator Variable B in Cell 29 [Cell 29]
   rate = (B_15 + (-1) * B_29) * Db
3485. Diffusion of B from Cell 15 to Cell 34: Brusselator Variable B in Cell 15 [Cell 15] => Brusselator Variable B in Cell 34 [Cell 34]
   rate = (B_15 + (-1) * B_34) * Db
3486. Diffusion of B from Cell 15 to Cell 35: Brusselator Variable B in Cell 15 [Cell 15] => Brusselator Variable B in Cell 35 [Cell 35]
   rate = (B_15 + (-1) * B_35) * Db
3487. Diffusion of B from Cell 16 to Cell 30: Brusselator Variable B in Cell 16 [Cell 16] => Brusselator Variable B in Cell 30 [Cell 30]
   rate = (B_16 + (-1) * B_30) * Db
3488. Diffusion of B from Cell 17 to Cell 23: Brusselator Variable B in Cell 17 [Cell 17] => Brusselator Variable B in Cell 23 [Cell 23]
   rate = (B_17 + (-1) * B_23) * Db
3489. Diffusion of B from Cell 17 to Cell 39: Brusselator Variable B in Cell 17 [Cell 17] => Brusselator Variable B in Cell 39 [Cell 39]
   rate = (B_17 + (-1) * B_39) * Db
3490. Diffusion of B from Cell 17 to Cell 53: Brusselator Variable B in Cell 17 [Cell 17] => Brusselator Variable B in Cell 53 [Cell 53]
   rate = (B_17 + (-1) * B_53) * Db
3491. Diffusion of B from Cell 17 to Cell 54: Brusselator Variable B in Cell 17 [Cell 17] => Brusselator Variable B in Cell 54 [Cell 54]
   rate = (B_17 + (-1) * B_54) * Db
3492. Diffusion of B from Cell 18 to Cell 27: Brusselator Variable B in Cell 18 [Cell 18] => Brusselator Variable B in Cell 27 [Cell 27]
   rate = (B_18 + (-1) * B_27) * Db
3493. Diffusion of B from Cell 18 to Cell 28: Brusselator Variable B in Cell 18 [Cell 18] => Brusselator Variable B in Cell 28 [Cell 28]
   rate = (B_18 + (-1) * B_28) * Db
3494. Diffusion of B from Cell 18 to Cell 31: Brusselator Variable B in Cell 18 [Cell 18] => Brusselator Variable B in Cell 31 [Cell 31]
   rate = (B_18 + (-1) * B_31) * Db
3495. Diffusion of B from Cell 19 to Cell 20: Brusselator Variable B in Cell 19 [Cell 19] => Brusselator Variable B in Cell 20 [Cell 20]
   rate = (B_19 + (-1) * B_20) * Db
3496. Diffusion of B from Cell 19 to Cell 28: Brusselator Variable B in Cell 19 [Cell 19] => Brusselator Variable B in Cell 28 [Cell 28]
   rate = (B_19 + (-1) * B_28) * Db
3497. Diffusion of B from Cell 19 to Cell 32: Brusselator Variable B in Cell 19 [Cell 19] => Brusselator Variable B in Cell 32 [Cell 32]
   rate = (B_19 + (-1) * B_32) * Db
3498. Diffusion of B from Cell 19 to Cell 38: Brusselator Variable B in Cell 19 [Cell 19] => Brusselator Variable B in Cell 38 [Cell 38]
   rate = (B_19 + (-1) * B_38) * Db
3499. Diffusion of B from Cell 19 to Cell 40: Brusselator Variable B in Cell 19 [Cell 19] => Brusselator Variable B in Cell 40 [Cell 40]
   rate = (B_19 + (-1) * B_40) * Db
3500. Diffusion of B from Cell 20 to Cell 34: Brusselator Variable B in Cell 20 [Cell 20] => Brusselator Variable B in Cell 34 [Cell 34]
   rate = (B_20 + (-1) * B_34) * Db
3501. Diffusion of B from Cell 20 to Cell 40: Brusselator Variable B in Cell 20 [Cell 20] => Brusselator Variable B in Cell 40 [Cell 40]
   rate = (B_20 + (-1) * B_40) * Db
3502. Diffusion of B from Cell 21 to Cell 29: Brusselator Variable B in Cell 21 [Cell 21] => Brusselator Variable B in Cell 29 [Cell 29]
   rate = (B_21 + (-1) * B_29) * Db
3503. Diffusion of B from Cell 21 to Cell 36: Brusselator Variable B in Cell 21 [Cell 21] => Brusselator Variable B in Cell 36 [Cell 36]
   rate = (B_21 + (-1) * B_36) * Db
3504. Diffusion of B from Cell 21 to Cell 47: Brusselator Variable B in Cell 21 [Cell 21] => Brusselator Variable B in Cell 47 [Cell 47]
   rate = (B_21 + (-1) * B_47) * Db
3505. Diffusion of B from Cell 22 to Cell 24: Brusselator Variable B in Cell 22 [Cell 22] => Brusselator Variable B in Cell 24 [Cell 24]
   rate = (B_22 + (-1) * B_24) * Db
3506. Diffusion of B from Cell 22 to Cell 37: Brusselator Variable B in Cell 22 [Cell 22] => Brusselator Variable B in Cell 37 [Cell 37]
   rate = (B_22 + (-1) * B_37) * Db
3507. Diffusion of B from Cell 22 to Cell 43: Brusselator Variable B in Cell 22 [Cell 22] => Brusselator Variable B in Cell 43 [Cell 43]
   rate = (B_22 + (-1) * B_43) * Db
3508. Diffusion of B from Cell 23 to Cell 33: Brusselator Variable B in Cell 23 [Cell 23] => Brusselator Variable B in Cell 33 [Cell 33]
   rate = (B_23 + (-1) * B_33) * Db
3509. Diffusion of B from Cell 23 to Cell 45: Brusselator Variable B in Cell 23 [Cell 23] => Brusselator Variable B in Cell 45 [Cell 45]
   rate = (B_23 + (-1) * B_45) * Db
3510. Diffusion of B from Cell 23 to Cell 54: Brusselator Variable B in Cell 23 [Cell 23] => Brusselator Variable B in Cell 54 [Cell 54]
   rate = (B_23 + (-1) * B_54) * Db
3511. Diffusion of B from Cell 24 to Cell 25: Brusselator Variable B in Cell 24 [Cell 24] => Brusselator Variable B in Cell 25 [Cell 25]
   rate = (B_24 + (-1) * B_25) * Db
3512. Diffusion of B from Cell 24 to Cell 37: Brusselator Variable B in Cell 24 [Cell 24] => Brusselator Variable B in Cell 37 [Cell 37]
   rate = (B_24 + (-1) * B_37) * Db
3513. Diffusion of B from Cell 25 to Cell 26: Brusselator Variable B in Cell 25 [Cell 25] => Brusselator Variable B in Cell 26 [Cell 26]
   rate = (B_25 + (-1) * B_26) * Db
3514. Diffusion of B from Cell 25 to Cell 37: Brusselator Variable B in Cell 25 [Cell 25] => Brusselator Variable B in Cell 37 [Cell 37]
   rate = (B_25 + (-1) * B_37) * Db
3515. Diffusion of B from Cell 25 to Cell 39: Brusselator Variable B in Cell 25 [Cell 25] => Brusselator Variable B in Cell 39 [Cell 39]
   rate = (B_25 + (-1) * B_39) * Db
3516. Diffusion of B from Cell 26 to Cell 39: Brusselator Variable B in Cell 26 [Cell 26] => Brusselator Variable B in Cell 39 [Cell 39]
   rate = (B_26 + (-1) * B_39) * Db
3517. Diffusion of B from Cell 27 to Cell 31: Brusselator Variable B in Cell 27 [Cell 27] => Brusselator Variable B in Cell 31 [Cell 31]
   rate = (B_27 + (-1) * B_31) * Db
3518. Diffusion of B from Cell 27 to Cell 33: Brusselator Variable B in Cell 27 [Cell 27] => Brusselator Variable B in Cell 33 [Cell 33]
   rate = (B_27 + (-1) * B_33) * Db
3519. Diffusion of B from Cell 28 to Cell 31: Brusselator Variable B in Cell 28 [Cell 28] => Brusselator Variable B in Cell 31 [Cell 31]
   rate = (B_28 + (-1) * B_31) * Db
3520. Diffusion of B from Cell 28 to Cell 32: Brusselator Variable B in Cell 28 [Cell 28] => Brusselator Variable B in Cell 32 [Cell 32]
   rate = (B_28 + (-1) * B_32) * Db
3521. Diffusion of B from Cell 28 to Cell 44: Brusselator Variable B in Cell 28 [Cell 28] => Brusselator Variable B in Cell 44 [Cell 44]
   rate = (B_28 + (-1) * B_44) * Db
3522. Diffusion of B from Cell 29 to Cell 35: Brusselator Variable B in Cell 29 [Cell 29] => Brusselator Variable B in Cell 35 [Cell 35]
   rate = (B_29 + (-1) * B_35) * Db
3523. Diffusion of B from Cell 29 to Cell 47: Brusselator Variable B in Cell 29 [Cell 29] => Brusselator Variable B in Cell 47 [Cell 47]
   rate = (B_29 + (-1) * B_47) * Db
3524. Diffusion of B from Cell 29 to Cell 49: Brusselator Variable B in Cell 29 [Cell 29] => Brusselator Variable B in Cell 49 [Cell 49]
   rate = (B_29 + (-1) * B_49) * Db
3525. Diffusion of B from Cell 29 to Cell 57: Brusselator Variable B in Cell 29 [Cell 29] => Brusselator Variable B in Cell 57 [Cell 57]
   rate = (B_29 + (-1) * B_57) * Db
3526. Diffusion of B from Cell 30 to Cell 43: Brusselator Variable B in Cell 30 [Cell 30] => Brusselator Variable B in Cell 43 [Cell 43]
   rate = (B_30 + (-1) * B_43) * Db
3527. Diffusion of B from Cell 30 to Cell 50: Brusselator Variable B in Cell 30 [Cell 30] => Brusselator Variable B in Cell 50 [Cell 50]
   rate = (B_30 + (-1) * B_50) * Db
3528. Diffusion of B from Cell 31 to Cell 33: Brusselator Variable B in Cell 31 [Cell 31] => Brusselator Variable B in Cell 33 [Cell 33]
   rate = (B_31 + (-1) * B_33) * Db
3529. Diffusion of B from Cell 31 to Cell 44: Brusselator Variable B in Cell 31 [Cell 31] => Brusselator Variable B in Cell 44 [Cell 44]
   rate = (B_31 + (-1) * B_44) * Db
3530. Diffusion of B from Cell 31 to Cell 46: Brusselator Variable B in Cell 31 [Cell 31] => Brusselator Variable B in Cell 46 [Cell 46]
   rate = (B_31 + (-1) * B_46) * Db
3531. Diffusion of B from Cell 32 to Cell 38: Brusselator Variable B in Cell 32 [Cell 32] => Brusselator Variable B in Cell 38 [Cell 38]
   rate = (B_32 + (-1) * B_38) * Db
3532. Diffusion of B from Cell 32 to Cell 44: Brusselator Variable B in Cell 32 [Cell 32] => Brusselator Variable B in Cell 44 [Cell 44]
   rate = (B_32 + (-1) * B_44) * Db
3533. Diffusion of B from Cell 33 to Cell 45: Brusselator Variable B in Cell 33 [Cell 33] => Brusselator Variable B in Cell 45 [Cell 45]
   rate = (B_33 + (-1) * B_45) * Db
3534. Diffusion of B from Cell 33 to Cell 46: Brusselator Variable B in Cell 33 [Cell 33] => Brusselator Variable B in Cell 46 [Cell 46]
   rate = (B_33 + (-1) * B_46) * Db
3535. Diffusion of B from Cell 34 to Cell 35: Brusselator Variable B in Cell 34 [Cell 34] => Brusselator Variable B in Cell 35 [Cell 35]
   rate = (B_34 + (-1) * B_35) * Db
3536. Diffusion of B from Cell 34 to Cell 40: Brusselator Variable B in Cell 34 [Cell 34] => Brusselator Variable B in Cell 40 [Cell 40]
   rate = (B_34 + (-1) * B_40) * Db
3537. Diffusion of B from Cell 34 to Cell 41: Brusselator Variable B in Cell 34 [Cell 34] => Brusselator Variable B in Cell 41 [Cell 41]
   rate = (B_34 + (-1) * B_41) * Db
3538. Diffusion of B from Cell 34 to Cell 51: Brusselator Variable B in Cell 34 [Cell 34] => Brusselator Variable B in Cell 51 [Cell 51]
   rate = (B_34 + (-1) * B_51) * Db
3539. Diffusion of B from Cell 34 to Cell 52: Brusselator Variable B in Cell 34 [Cell 34] => Brusselator Variable B in Cell 52 [Cell 52]
   rate = (B_34 + (-1) * B_52) * Db
3540. Diffusion of B from Cell 35 to Cell 41: Brusselator Variable B in Cell 35 [Cell 35] => Brusselator Variable B in Cell 41 [Cell 41]
   rate = (B_35 + (-1) * B_41) * Db
3541. Diffusion of B from Cell 35 to Cell 57: Brusselator Variable B in Cell 35 [Cell 35] => Brusselator Variable B in Cell 57 [Cell 57]
   rate = (B_35 + (-1) * B_57) * Db
3542. Diffusion of B from Cell 35 to Cell 60: Brusselator Variable B in Cell 35 [Cell 35] => Brusselator Variable B in Cell 60 [Cell 60]
   rate = (B_35 + (-1) * B_60) * Db
3543. Diffusion of B from Cell 36 to Cell 42: Brusselator Variable B in Cell 36 [Cell 36] => Brusselator Variable B in Cell 42 [Cell 42]
   rate = (B_36 + (-1) * B_42) * Db
3544. Diffusion of B from Cell 36 to Cell 47: Brusselator Variable B in Cell 36 [Cell 36] => Brusselator Variable B in Cell 47 [Cell 47]
   rate = (B_36 + (-1) * B_47) * Db
3545. Diffusion of B from Cell 36 to Cell 48: Brusselator Variable B in Cell 36 [Cell 36] => Brusselator Variable B in Cell 48 [Cell 48]
   rate = (B_36 + (-1) * B_48) * Db
3546. Diffusion of B from Cell 37 to Cell 39: Brusselator Variable B in Cell 37 [Cell 37] => Brusselator Variable B in Cell 39 [Cell 39]
   rate = (B_37 + (-1) * B_39) * Db
3547. Diffusion of B from Cell 37 to Cell 43: Brusselator Variable B in Cell 37 [Cell 37] => Brusselator Variable B in Cell 43 [Cell 43]
   rate = (B_37 + (-1) * B_43) * Db
3548. Diffusion of B from Cell 37 to Cell 59: Brusselator Variable B in Cell 37 [Cell 37] => Brusselator Variable B in Cell 59 [Cell 59]
   rate = (B_37 + (-1) * B_59) * Db
3549. Diffusion of B from Cell 38 to Cell 40: Brusselator Variable B in Cell 38 [Cell 38] => Brusselator Variable B in Cell 40 [Cell 40]
   rate = (B_38 + (-1) * B_40) * Db
3550. Diffusion of B from Cell 38 to Cell 44: Brusselator Variable B in Cell 38 [Cell 38] => Brusselator Variable B in Cell 44 [Cell 44]
   rate = (B_38 + (-1) * B_44) * Db
3551. Diffusion of B from Cell 38 to Cell 56: Brusselator Variable B in Cell 38 [Cell 38] => Brusselator Variable B in Cell 56 [Cell 56]
   rate = (B_38 + (-1) * B_56) * Db
3552. Diffusion of B from Cell 38 to Cell 67: Brusselator Variable B in Cell 38 [Cell 38] => Brusselator Variable B in Cell 67 [Cell 67]
   rate = (B_38 + (-1) * B_67) * Db
3553. Diffusion of B from Cell 39 to Cell 53: Brusselator Variable B in Cell 39 [Cell 39] => Brusselator Variable B in Cell 53 [Cell 53]
   rate = (B_39 + (-1) * B_53) * Db
3554. Diffusion of B from Cell 39 to Cell 59: Brusselator Variable B in Cell 39 [Cell 39] => Brusselator Variable B in Cell 59 [Cell 59]
   rate = (B_39 + (-1) * B_59) * Db
3555. Diffusion of B from Cell 39 to Cell 65: Brusselator Variable B in Cell 39 [Cell 39] => Brusselator Variable B in Cell 65 [Cell 65]
   rate = (B_39 + (-1) * B_65) * Db
3556. Diffusion of B from Cell 40 to Cell 51: Brusselator Variable B in Cell 40 [Cell 40] => Brusselator Variable B in Cell 51 [Cell 51]
   rate = (B_40 + (-1) * B_51) * Db
3557. Diffusion of B from Cell 40 to Cell 56: Brusselator Variable B in Cell 40 [Cell 40] => Brusselator Variable B in Cell 56 [Cell 56]
   rate = (B_40 + (-1) * B_56) * Db
3558. Diffusion of B from Cell 41 to Cell 52: Brusselator Variable B in Cell 41 [Cell 41] => Brusselator Variable B in Cell 52 [Cell 52]
   rate = (B_41 + (-1) * B_52) * Db
3559. Diffusion of B from Cell 41 to Cell 60: Brusselator Variable B in Cell 41 [Cell 41] => Brusselator Variable B in Cell 60 [Cell 60]
   rate = (B_41 + (-1) * B_60) * Db
3560. Diffusion of B from Cell 42 to Cell 48: Brusselator Variable B in Cell 42 [Cell 42] => Brusselator Variable B in Cell 48 [Cell 48]
   rate = (B_42 + (-1) * B_48) * Db
3561. Diffusion of B from Cell 42 to Cell 58: Brusselator Variable B in Cell 42 [Cell 42] => Brusselator Variable B in Cell 58 [Cell 58]
   rate = (B_42 + (-1) * B_58) * Db
3562. Diffusion of B from Cell 43 to Cell 50: Brusselator Variable B in Cell 43 [Cell 43] => Brusselator Variable B in Cell 50 [Cell 50]
   rate = (B_43 + (-1) * B_50) * Db
3563. Diffusion of B from Cell 43 to Cell 59: Brusselator Variable B in Cell 43 [Cell 43] => Brusselator Variable B in Cell 59 [Cell 59]
   rate = (B_43 + (-1) * B_59) * Db
3564. Diffusion of B from Cell 43 to Cell 61: Brusselator Variable B in Cell 43 [Cell 43] => Brusselator Variable B in Cell 61 [Cell 61]
   rate = (B_43 + (-1) * B_61) * Db
3565. Diffusion of B from Cell 43 to Cell 64: Brusselator Variable B in Cell 43 [Cell 43] => Brusselator Variable B in Cell 64 [Cell 64]
   rate = (B_43 + (-1) * B_64) * Db
3566. Diffusion of B from Cell 44 to Cell 46: Brusselator Variable B in Cell 44 [Cell 44] => Brusselator Variable B in Cell 46 [Cell 46]
   rate = (B_44 + (-1) * B_46) * Db
3567. Diffusion of B from Cell 44 to Cell 55: Brusselator Variable B in Cell 44 [Cell 44] => Brusselator Variable B in Cell 55 [Cell 55]
   rate = (B_44 + (-1) * B_55) * Db
3568. Diffusion of B from Cell 44 to Cell 66: Brusselator Variable B in Cell 44 [Cell 44] => Brusselator Variable B in Cell 66 [Cell 66]
   rate = (B_44 + (-1) * B_66) * Db
3569. Diffusion of B from Cell 44 to Cell 67: Brusselator Variable B in Cell 44 [Cell 44] => Brusselator Variable B in Cell 67 [Cell 67]
   rate = (B_44 + (-1) * B_67) * Db
3570. Diffusion of B from Cell 45 to Cell 46: Brusselator Variable B in Cell 45 [Cell 45] => Brusselator Variable B in Cell 46 [Cell 46]
   rate = (B_45 + (-1) * B_46) * Db
3571. Diffusion of B from Cell 45 to Cell 54: Brusselator Variable B in Cell 45 [Cell 45] => Brusselator Variable B in Cell 54 [Cell 54]
   rate = (B_45 + (-1) * B_54) * Db
3572. Diffusion of B from Cell 45 to Cell 75: Brusselator Variable B in Cell 45 [Cell 45] => Brusselator Variable B in Cell 75 [Cell 75]
   rate = (B_45 + (-1) * B_75) * Db
3573. Diffusion of B from Cell 46 to Cell 55: Brusselator Variable B in Cell 46 [Cell 46] => Brusselator Variable B in Cell 55 [Cell 55]
   rate = (B_46 + (-1) * B_55) * Db
3574. Diffusion of B from Cell 46 to Cell 68: Brusselator Variable B in Cell 46 [Cell 46] => Brusselator Variable B in Cell 68 [Cell 68]
   rate = (B_46 + (-1) * B_68) * Db
3575. Diffusion of B from Cell 46 to Cell 69: Brusselator Variable B in Cell 46 [Cell 46] => Brusselator Variable B in Cell 69 [Cell 69]
   rate = (B_46 + (-1) * B_69) * Db
3576. Diffusion of B from Cell 47 to Cell 48: Brusselator Variable B in Cell 47 [Cell 47] => Brusselator Variable B in Cell 48 [Cell 48]
   rate = (B_47 + (-1) * B_48) * Db
3577. Diffusion of B from Cell 47 to Cell 49: Brusselator Variable B in Cell 47 [Cell 47] => Brusselator Variable B in Cell 49 [Cell 49]
   rate = (B_47 + (-1) * B_49) * Db
3578. Diffusion of B from Cell 47 to Cell 63: Brusselator Variable B in Cell 47 [Cell 47] => Brusselator Variable B in Cell 63 [Cell 63]
   rate = (B_47 + (-1) * B_63) * Db
3579. Diffusion of B from Cell 48 to Cell 58: Brusselator Variable B in Cell 48 [Cell 48] => Brusselator Variable B in Cell 58 [Cell 58]
   rate = (B_48 + (-1) * B_58) * Db
3580. Diffusion of B from Cell 48 to Cell 63: Brusselator Variable B in Cell 48 [Cell 48] => Brusselator Variable B in Cell 63 [Cell 63]
   rate = (B_48 + (-1) * B_63) * Db
3581. Diffusion of B from Cell 48 to Cell 73: Brusselator Variable B in Cell 48 [Cell 48] => Brusselator Variable B in Cell 73 [Cell 73]
   rate = (B_48 + (-1) * B_73) * Db
3582. Diffusion of B from Cell 48 to Cell 77: Brusselator Variable B in Cell 48 [Cell 48] => Brusselator Variable B in Cell 77 [Cell 77]
   rate = (B_48 + (-1) * B_77) * Db
3583. Diffusion of B from Cell 49 to Cell 57: Brusselator Variable B in Cell 49 [Cell 49] => Brusselator Variable B in Cell 57 [Cell 57]
   rate = (B_49 + (-1) * B_57) * Db
3584. Diffusion of B from Cell 49 to Cell 63: Brusselator Variable B in Cell 49 [Cell 49] => Brusselator Variable B in Cell 63 [Cell 63]
   rate = (B_49 + (-1) * B_63) * Db
3585. Diffusion of B from Cell 49 to Cell 76: Brusselator Variable B in Cell 49 [Cell 49] => Brusselator Variable B in Cell 76 [Cell 76]
   rate = (B_49 + (-1) * B_76) * Db
3586. Diffusion of B from Cell 50 to Cell 61: Brusselator Variable B in Cell 50 [Cell 50] => Brusselator Variable B in Cell 61 [Cell 61]
   rate = (B_50 + (-1) * B_61) * Db
3587. Diffusion of B from Cell 50 to Cell 82: Brusselator Variable B in Cell 50 [Cell 50] => Brusselator Variable B in Cell 82 [Cell 82]
   rate = (B_50 + (-1) * B_82) * Db
3588. Diffusion of B from Cell 51 to Cell 52: Brusselator Variable B in Cell 51 [Cell 51] => Brusselator Variable B in Cell 52 [Cell 52]
   rate = (B_51 + (-1) * B_52) * Db
3589. Diffusion of B from Cell 51 to Cell 56: Brusselator Variable B in Cell 51 [Cell 51] => Brusselator Variable B in Cell 56 [Cell 56]
   rate = (B_51 + (-1) * B_56) * Db
3590. Diffusion of B from Cell 51 to Cell 71: Brusselator Variable B in Cell 51 [Cell 51] => Brusselator Variable B in Cell 71 [Cell 71]
   rate = (B_51 + (-1) * B_71) * Db
3591. Diffusion of B from Cell 51 to Cell 72: Brusselator Variable B in Cell 51 [Cell 51] => Brusselator Variable B in Cell 72 [Cell 72]
   rate = (B_51 + (-1) * B_72) * Db
3592. Diffusion of B from Cell 51 to Cell 84: Brusselator Variable B in Cell 51 [Cell 51] => Brusselator Variable B in Cell 84 [Cell 84]
   rate = (B_51 + (-1) * B_84) * Db
3593. Diffusion of B from Cell 52 to Cell 60: Brusselator Variable B in Cell 52 [Cell 52] => Brusselator Variable B in Cell 60 [Cell 60]
   rate = (B_52 + (-1) * B_60) * Db
3594. Diffusion of B from Cell 52 to Cell 72: Brusselator Variable B in Cell 52 [Cell 52] => Brusselator Variable B in Cell 72 [Cell 72]
   rate = (B_52 + (-1) * B_72) * Db
3595. Diffusion of B from Cell 53 to Cell 54: Brusselator Variable B in Cell 53 [Cell 53] => Brusselator Variable B in Cell 54 [Cell 54]
   rate = (B_53 + (-1) * B_54) * Db
3596. Diffusion of B from Cell 53 to Cell 65: Brusselator Variable B in Cell 53 [Cell 53] => Brusselator Variable B in Cell 65 [Cell 65]
   rate = (B_53 + (-1) * B_65) * Db
3597. Diffusion of B from Cell 53 to Cell 70: Brusselator Variable B in Cell 53 [Cell 53] => Brusselator Variable B in Cell 70 [Cell 70]
   rate = (B_53 + (-1) * B_70) * Db
3598. Diffusion of B from Cell 53 to Cell 74: Brusselator Variable B in Cell 53 [Cell 53] => Brusselator Variable B in Cell 74 [Cell 74]
   rate = (B_53 + (-1) * B_74) * Db
3599. Diffusion of B from Cell 54 to Cell 74: Brusselator Variable B in Cell 54 [Cell 54] => Brusselator Variable B in Cell 74 [Cell 74]
   rate = (B_54 + (-1) * B_74) * Db
3600. Diffusion of B from Cell 54 to Cell 75: Brusselator Variable B in Cell 54 [Cell 54] => Brusselator Variable B in Cell 75 [Cell 75]
   rate = (B_54 + (-1) * B_75) * Db
3601. Diffusion of B from Cell 55 to Cell 66: Brusselator Variable B in Cell 55 [Cell 55] => Brusselator Variable B in Cell 66 [Cell 66]
   rate = (B_55 + (-1) * B_66) * Db
3602. Diffusion of B from Cell 55 to Cell 69: Brusselator Variable B in Cell 55 [Cell 55] => Brusselator Variable B in Cell 69 [Cell 69]
   rate = (B_55 + (-1) * B_69) * Db
3603. Diffusion of B from Cell 55 to Cell 86: Brusselator Variable B in Cell 55 [Cell 55] => Brusselator Variable B in Cell 86 [Cell 86]
   rate = (B_55 + (-1) * B_86) * Db
3604. Diffusion of B from Cell 56 to Cell 62: Brusselator Variable B in Cell 56 [Cell 56] => Brusselator Variable B in Cell 62 [Cell 62]
   rate = (B_56 + (-1) * B_62) * Db
3605. Diffusion of B from Cell 56 to Cell 67: Brusselator Variable B in Cell 56 [Cell 56] => Brusselator Variable B in Cell 67 [Cell 67]
   rate = (B_56 + (-1) * B_67) * Db
3606. Diffusion of B from Cell 56 to Cell 71: Brusselator Variable B in Cell 56 [Cell 56] => Brusselator Variable B in Cell 71 [Cell 71]
   rate = (B_56 + (-1) * B_71) * Db
3607. Diffusion of B from Cell 57 to Cell 60: Brusselator Variable B in Cell 57 [Cell 57] => Brusselator Variable B in Cell 60 [Cell 60]
   rate = (B_57 + (-1) * B_60) * Db
3608. Diffusion of B from Cell 57 to Cell 76: Brusselator Variable B in Cell 57 [Cell 57] => Brusselator Variable B in Cell 76 [Cell 76]
   rate = (B_57 + (-1) * B_76) * Db
3609. Diffusion of B from Cell 57 to Cell 81: Brusselator Variable B in Cell 57 [Cell 57] => Brusselator Variable B in Cell 81 [Cell 81]
   rate = (B_57 + (-1) * B_81) * Db
3610. Diffusion of B from Cell 57 to Cell 85: Brusselator Variable B in Cell 57 [Cell 57] => Brusselator Variable B in Cell 85 [Cell 85]
   rate = (B_57 + (-1) * B_85) * Db
3611. Diffusion of B from Cell 58 to Cell 77: Brusselator Variable B in Cell 58 [Cell 58] => Brusselator Variable B in Cell 77 [Cell 77]
   rate = (B_58 + (-1) * B_77) * Db
3612. Diffusion of B from Cell 58 to Cell 78: Brusselator Variable B in Cell 58 [Cell 58] => Brusselator Variable B in Cell 78 [Cell 78]
   rate = (B_58 + (-1) * B_78) * Db
3613. Diffusion of B from Cell 59 to Cell 64: Brusselator Variable B in Cell 59 [Cell 59] => Brusselator Variable B in Cell 64 [Cell 64]
   rate = (B_59 + (-1) * B_64) * Db
3614. Diffusion of B from Cell 59 to Cell 65: Brusselator Variable B in Cell 59 [Cell 59] => Brusselator Variable B in Cell 65 [Cell 65]
   rate = (B_59 + (-1) * B_65) * Db
3615. Diffusion of B from Cell 59 to Cell 83: Brusselator Variable B in Cell 59 [Cell 59] => Brusselator Variable B in Cell 83 [Cell 83]
   rate = (B_59 + (-1) * B_83) * Db
3616. Diffusion of B from Cell 59 to Cell 87: Brusselator Variable B in Cell 59 [Cell 59] => Brusselator Variable B in Cell 87 [Cell 87]
   rate = (B_59 + (-1) * B_87) * Db
3617. Diffusion of B from Cell 60 to Cell 72: Brusselator Variable B in Cell 60 [Cell 60] => Brusselator Variable B in Cell 72 [Cell 72]
   rate = (B_60 + (-1) * B_72) * Db
3618. Diffusion of B from Cell 60 to Cell 80: Brusselator Variable B in Cell 60 [Cell 60] => Brusselator Variable B in Cell 80 [Cell 80]
   rate = (B_60 + (-1) * B_80) * Db
3619. Diffusion of B from Cell 60 to Cell 85: Brusselator Variable B in Cell 60 [Cell 60] => Brusselator Variable B in Cell 85 [Cell 85]
   rate = (B_60 + (-1) * B_85) * Db
3620. Diffusion of B from Cell 61 to Cell 64: Brusselator Variable B in Cell 61 [Cell 61] => Brusselator Variable B in Cell 64 [Cell 64]
   rate = (B_61 + (-1) * B_64) * Db
3621. Diffusion of B from Cell 61 to Cell 82: Brusselator Variable B in Cell 61 [Cell 61] => Brusselator Variable B in Cell 82 [Cell 82]
   rate = (B_61 + (-1) * B_82) * Db
3622. Diffusion of B from Cell 61 to Cell 89: Brusselator Variable B in Cell 61 [Cell 61] => Brusselator Variable B in Cell 89 [Cell 89]
   rate = (B_61 + (-1) * B_89) * Db
3623. Diffusion of B from Cell 61 to Cell 96: Brusselator Variable B in Cell 61 [Cell 61] => Brusselator Variable B in Cell 96 [Cell 96]
   rate = (B_61 + (-1) * B_96) * Db
3624. Diffusion of B from Cell 62 to Cell 67: Brusselator Variable B in Cell 62 [Cell 62] => Brusselator Variable B in Cell 67 [Cell 67]
   rate = (B_62 + (-1) * B_67) * Db
3625. Diffusion of B from Cell 62 to Cell 71: Brusselator Variable B in Cell 62 [Cell 62] => Brusselator Variable B in Cell 71 [Cell 71]
   rate = (B_62 + (-1) * B_71) * Db
3626. Diffusion of B from Cell 62 to Cell 79: Brusselator Variable B in Cell 62 [Cell 62] => Brusselator Variable B in Cell 79 [Cell 79]
   rate = (B_62 + (-1) * B_79) * Db
3627. Diffusion of B from Cell 63 to Cell 73: Brusselator Variable B in Cell 63 [Cell 63] => Brusselator Variable B in Cell 73 [Cell 73]
   rate = (B_63 + (-1) * B_73) * Db
3628. Diffusion of B from Cell 63 to Cell 76: Brusselator Variable B in Cell 63 [Cell 63] => Brusselator Variable B in Cell 76 [Cell 76]
   rate = (B_63 + (-1) * B_76) * Db
3629. Diffusion of B from Cell 64 to Cell 83: Brusselator Variable B in Cell 64 [Cell 64] => Brusselator Variable B in Cell 83 [Cell 83]
   rate = (B_64 + (-1) * B_83) * Db
3630. Diffusion of B from Cell 64 to Cell 96: Brusselator Variable B in Cell 64 [Cell 64] => Brusselator Variable B in Cell 96 [Cell 96]
   rate = (B_64 + (-1) * B_96) * Db
3631. Diffusion of B from Cell 65 to Cell 70: Brusselator Variable B in Cell 65 [Cell 65] => Brusselator Variable B in Cell 70 [Cell 70]
   rate = (B_65 + (-1) * B_70) * Db
3632. Diffusion of B from Cell 65 to Cell 87: Brusselator Variable B in Cell 65 [Cell 65] => Brusselator Variable B in Cell 87 [Cell 87]
   rate = (B_65 + (-1) * B_87) * Db
3633. Diffusion of B from Cell 65 to Cell 97: Brusselator Variable B in Cell 65 [Cell 65] => Brusselator Variable B in Cell 97 [Cell 97]
   rate = (B_65 + (-1) * B_97) * Db
3634. Diffusion of B from Cell 65 to Cell 100: Brusselator Variable B in Cell 65 [Cell 65] => Brusselator Variable B in Cell 100 [Cell 100]
   rate = (B_65 + (-1) * B_100) * Db
3635. Diffusion of B from Cell 66 to Cell 67: Brusselator Variable B in Cell 66 [Cell 66] => Brusselator Variable B in Cell 67 [Cell 67]
   rate = (B_66 + (-1) * B_67) * Db
3636. Diffusion of B from Cell 66 to Cell 79: Brusselator Variable B in Cell 66 [Cell 66] => Brusselator Variable B in Cell 79 [Cell 79]
   rate = (B_66 + (-1) * B_79) * Db
3637. Diffusion of B from Cell 66 to Cell 86: Brusselator Variable B in Cell 66 [Cell 66] => Brusselator Variable B in Cell 86 [Cell 86]
   rate = (B_66 + (-1) * B_86) * Db
3638. Diffusion of B from Cell 66 to Cell 91: Brusselator Variable B in Cell 66 [Cell 66] => Brusselator Variable B in Cell 91 [Cell 91]
   rate = (B_66 + (-1) * B_91) * Db
3639. Diffusion of B from Cell 67 to Cell 79: Brusselator Variable B in Cell 67 [Cell 67] => Brusselator Variable B in Cell 79 [Cell 79]
   rate = (B_67 + (-1) * B_79) * Db
3640. Diffusion of B from Cell 68 to Cell 69: Brusselator Variable B in Cell 68 [Cell 68] => Brusselator Variable B in Cell 69 [Cell 69]
   rate = (B_68 + (-1) * B_69) * Db